Glycine biosynthesis in Clostridium botulinum (strain ATCC 19397 / Type A)

Class: Amino-acid biosynthesis

Sub-pathway: glycine from L-serine
Step 1 of 1: Serine hydroxymethyltransferase, gene glyA (CLB_2536), UniProt A7FWM6, EC 2.1.2.1
  (6R)-5,10-methylene-5,6,7,8-tetrahydrofolate + glycine + H2O = (6S)-5,6,7,8-tetrahydrofolate + L-serine [RHEA:15481]
  Cofactors: pyridoxal 5'-phosphate
  Location: Cytoplasm
  Evidence for the pathway: by sequence model
